Proteasomal Pup-dependent pathway in Mycobacterium avium (strain 104)

Class: Protein degradation

Member: Proteasome-associated ATPase, gene mpa (MAV_2400), UniProt A0QFB2
  Function: ATPase which is responsible for recognizing, binding, unfolding and translocation of pupylated proteins into the bacterial 20S proteasome core particle. May be essential for opening the gate of the 20S proteasome via an interaction with its C-terminus, thereby allowing substrate entry and access to the site of proteolysis. Thus, the C-termini of the proteasomal ATPase may function like a 'key in a lock' to induce gate opening and therefore regulate proteolysis.
  Evidence for the pathway: by sequence model
Member: Pup--protein ligase, gene pafA (MAV_2406), UniProt A0QFB7, EC 6.3.1.19
  ATP + [prokaryotic ubiquitin-like protein]-L-glutamate + [protein]-L-lysine = ADP + phosphate + N(6)-([prokaryotic ubiquitin-like protein]-gamma-L-glutamyl)-[protein]-L-lysine.
  Function: Catalyzes the covalent attachment of the prokaryotic ubiquitin-like protein modifier Pup to the proteasomal substrate proteins, thereby targeting them for proteasomal degradation. This tagging system is termed pupylation. The ligation reaction involves the side-chain carboxylate of the C-terminal glutamate of Pup and the side-chain amino group of a substrate lysine.
  Evidence for the pathway: by sequence model
Member: Proteasome subunit alpha, gene prcA (MAV_2405), UniProt A0QFB6
  Regulation: The formation of the proteasomal ATPase ARC-20S proteasome complex, likely via the docking of the C-termini of ARC into the intersubunit pockets in the alpha-rings, may trigger opening of the gate for substrate entry. Interconversion between the open-gate and close-gate conformations leads to a dynamic regulation of the 20S proteasome proteolysis activity.
  Location: Cytoplasm
  Function: Component of the proteasome core, a large protease complex with broad specificity involved in protein degradation.
  Evidence for the pathway: by sequence model
Member: Proteasome subunit beta, gene prcB (MAV_2404), UniProt A0QFB5, EC 3.4.25.1
  Cleavage of peptide bonds with very broad specificity.
  Regulation: The formation of the proteasomal ATPase ARC-20S proteasome complex, likely via the docking of the C-termini of ARC into the intersubunit pockets in the alpha-rings, may trigger opening of the gate for substrate entry. Interconversion between the open-gate and close-gate conformations leads to a dynamic regulation of the 20S proteasome proteolysis activity.
  Location: Cytoplasm
  Evidence for the pathway: by sequence model
Member: Prokaryotic ubiquitin-like protein Pup, gene pup (MAV_2403), UniProt A0QFB4
  Function: Protein modifier that is covalently attached to lysine residues of substrate proteins, thereby targeting them for proteasomal degradation. The tagging system is termed pupylation.
  Evidence for the pathway: by sequence model
